Pathway figure: A systematic review and meta-analysis of randomized trials on the role of targeted therapy in the management of advanced gastric cancer: Evidence does not translate?
Paper: A systematic review and meta-analysis of randomized trials on the role of targeted therapy in the management of advanced gastric cancer: Evidence does not translate?. Domenico Ciliberto, et al. Cancer Biol Ther. 2015 Aug;16(8):1148-1159. PMC4623405, F2

Caption: Comparison of OS according to involved pathway and treatment line ((A) all pathways), ((B) anti-angiogenic drugs), ((C) anti-EGFR drugs) and ((D) anti-HER2 drugs), between patients treated with a targeted therapy-containing regimen versus conventional schedule. Abbreviation: overall survival, OS; hazard ratio, HR; chemotherapy, CHT; best supportive care, BSC.
